2,3-dihydroxicinnamic acid (cpd29675) in ModelSEED biochemistry

formula C9H7O4, charge -1

BiGG dhcinnm

Formed in:
- NADH + O2 + H+ + 3-Coumaric acid <=> H2O + NAD + 2,3-dihydroxicinnamic acid (rxn29981)
- NAD + cis-3-(3-Carboxyethenyl)-3,5-cyclohexadiene-1,2-diol <=> NADH + H+ + 2,3-dihydroxicinnamic acid (rxn30009)
Consumed in:
- O2 + 2,3-dihydroxicinnamic acid <=> H+ + 2-Hydroxy-6-ketononatrienedioate (rxn30010)